MetaCyc pathway: caffeine biosynthesis II (via paraxanthine)

7 reactions in ModelSEED biochemistry, ordered through shared intermediates.

1. rxn42025 | unnamed reaction | S-Adenosyl-homocysteine => S-Adenosyl-L-methionine + Xanthosine | EC 2.1.1.158
2. rxn07707 | S-adenosyl-L-methionine:xanthosine N7-methyltransferase | S-Adenosyl-L-methionine + Xanthosine <=> S-Adenosyl-homocysteine + 7-Methylxanthosine | EC 2.1.1.158
3. rxn07708 | 7-methylxanthosine ribohydrolase | H2O + 7-Methylxanthosine <=> H+ + D-Ribose + 7-Methylxanthine | EC 3.2.2.25
4. rxn07712 | R07922 | S-Adenosyl-L-methionine + 7-Methylxanthine <=> S-Adenosyl-homocysteine + H+ + Paraxanthine
5. rxn07711 | S-adenosyl-L-methionine:1,7-dimethylxanthine N3-methyltransferase | S-Adenosyl-L-methionine + Paraxanthine <=> S-Adenosyl-homocysteine + H+ + Caffeine | EC 2.1.1.160
6. rxn15707 | 7-methylxanthosine ribohydrolase | H2O + 7-Methylxanthosine <=> H+ + 7-Methylxanthine + beta-D-Ribofuranose | EC 3.2.2.25
7. rxn24323 | 7-methylxanthosine nucleosidase | H2O + 7-Methylxanthosine <=> H+ + 7-Methylxanthine + RIBOSE | EC 3.2.2.25

Classes: Caffeine Biosynthesis; Purine Alkaloid Biosynthesis; Alkaloid Biosynthesis; Nitrogen-Containing Secondary Compound Biosynthesis; Secondary Metabolite Biosynthesis